Glycine and Serine Metabolism in Escherichia coli str. K-12 substr. MG1655
Subsystem of iAF1260b, a genome-scale metabolic model of Escherichia coli str. K-12 substr. MG1655. It holds 14 reactions and 15 genes.
The model file names no subsystems; reactions are grouped by the subsystem or pathway that their identifiers have in BiGG, VMH, KEGG or MetaCyc, so a group may be only a fragment of its pathway.

1. D-serine dehydrogenase (DSERDHr)
   NADP+ + D-Serine <=> 2-Aminomalonate semialdehyde + H+ + NADPH  (cytosol)
   Genes: ydfG [b1539]

2. L-serine dehydrogenase (LSERDHr), EC 1.1.1.276
   NADP+ + L-Serine <=> 2-Aminomalonate semialdehyde + H+ + NADPH  (cytosol)
   Genes: ydfG [b1539]

3. Glycerate kinase (GLYCK2), EC 2.7.1.31, 2.7.1.165
   ATP + (R)-Glycerate => D-Glycerate 2-phosphate + ADP + H+  (cytosol)
   Genes: garK [b3124]

4. N-methyltryptophan oxidase (MTRPOX), EC 1.5.3.2
   N-Methyltryptophan + H2O + O2 => Formaldehyde + Hydrogen peroxide + L-Tryptophan  (cytosol)
   Genes: solA [b1059]

5. Phosphoglycerate dehydrogenase (PGCD), EC 1.1.1.95
   3-Phospho-D-glycerate + NAD+ => 3-Phosphohydroxypyruvate + H+ + NADH  (cytosol)
   Genes: serA [b2913]

6. Phosphoserine transaminase (PSERT), EC 2.6.1.52
   3-Phosphohydroxypyruvate + L-Glutamate => 2-Oxoglutarate + O-Phospho-L-serine  (cytosol)
   Genes: serC [b0907]

7. Phosphoserine phosphatase (L-serine) (PSP_L), EC 3.1.3.3
   H2O + O-Phospho-L-serine => Phosphate + L-Serine  (cytosol)
   Genes: serB [b4388]

8. Glycine hydroxymethyltransferase, reversible (GHMT2r), EC 2.1.2.1
   L-Serine + 5,6,7,8-Tetrahydrofolate <=> Glycine + H2O + 5,10-Methylenetetrahydrofolate  (cytosol)
   Genes: glyA [b2551]

9. Glycine C-acetyltransferase (GLYAT), EC 2.3.1.29, 2.3.1.37
   Acetyl-CoA + Glycine <=> L-2-Amino-3-oxobutanoate + CoA  (cytosol)
   Genes: kbl [b3617]

10. L-serine deaminase (SERD_L), EC 4.3.1.15, 4.3.1.19, 4.3.1.17
   L-Serine => Ammonium + Pyruvate  (cytosol)
   Genes: tnaA [b3708] or tdcG [b4471] or sdaA [b1814] or sdaB [b2797]

11. Phospho-L-serine phosphatase (periplasmic) (PSP_Lpp), EC 3.1.3.3
   H2O + O-Phospho-L-serine => Phosphate + L-Serine  (periplasm)
   Genes: aphA [b4055]

12. Sarcosine oxidase (SARCOX), EC 1.5.3.1
   H2O + O2 + Sarcosine => Formaldehyde + Glycine + Hydrogen peroxide  (cytosol)
   Genes: solA [b1059]

13. D-serine deaminase (SERD_D), EC 4.3.1.18
   D-Serine => Ammonium + Pyruvate  (cytosol)
   Genes: dsdA [b2366]

14. L-threonine dehydrogenase (THRD), EC 1.1.1.103
   NAD+ + L-Threonine => L-2-Amino-3-oxobutanoate + H+ + NADH  (cytosol)
   Genes: tdh [b3616]